# L-Carbocisteine (JP18)
KEGG drug D00175
Also called: Mucodyne (TN)

Properties:
* Formula: C5H9NO4S
* Exact mass: 179.0252
* Mol weight: 179.20

Efficacy:
* Mucolytic, Expectorant

Classification:
* Anatomical Therapeutic Chemical (ATC) classification > R RESPIRATORY SYSTEM > R05 COUGH AND COLD PREPARATIONS > R05C EXPECTORANTS, EXCL. COMBINATIONS WITH COUGH SUPPRESSANTS > R05CB Mucolytics > R05CB03 Carbocisteine
* Therapeutic category of drugs in Japan > 2  Agents affecting individual organs > 22  Respiratory organ agents > 223  Expectorants > 2233  Cysteines
* Classification of Japanese OTC drugs > Agents for respiratory organs > 26 Antitussives and expectorants
* Risk category of Japanese OTC drugs > Second-class OTC drugs > Inorganic and organic chemicals > Carbocysteine
* Drugs listed in the Japanese Pharmacopoeia > Chemicals

Comment:
* Cysteine derivative
* Same as: C03727
* Therapeutic category: 2233
* ATC code: R05CB03
* Chemical structure group: DG01071
* Product (DG01071): D00175<JP>

Cross-references:
* CAS: 638-23-3
* PubChem: 7847243
* PDB-CCD: CCS[PDBj]
* LigandBox: D00175
* NIKKAJI: J2.289F
